Genome-wide detection and classification of terpene synthase genes in Aquilaria agallochum
Genome-wide detection and classification of terpene synthase genes in Aquilaria agallochum. Ankur Das, et al. Physiol Mol Biol Plants. 2021 Aug;27(8):1711-1729. PMC8405786, F6

Overview of predicted secondary metabolic pathway of putative AaTPSs based on mapping with the KEGG database and characterized TPS genes in Aquilaria plant species a. Representation of the possible involvement of predicted terpene synthases in the biosynthesis of terpenes in A. agallochum. b. Characterized terpene synthases in Aquilaria plant species to date. AaTPSa3 showed the highest sequence similarity of 98.30% to delta-guaiene synthase characterized from cultured cells of Aquilaria crassna
